Target: MPHOSPH10
Organism: Homo sapiens
Identifier: O00566
Protein name: U3 small nucleolar ribonucleoprotein protein MPP10

Regulation collected from pathway and interaction resources:
- Signalling regulators without a cited paper, each acts on MPHOSPH10: AURKB [PhosphoSite, iPTMnet]
- Phosphorylation at Thr332 by AURKB [PhosphoSite]
- Binding partners, no direction known: PPP1CA [HINT, SPIKE; PMID 19389623, 29764992, 15231748]

Intercellular roles and location: intracellular